1-(3-chlorophenyl)piperazine
Rattus norvegicus, Comparative Toxicogenomics Database, MeSH C015068

1-(3-chlorophenyl)piperazine results in increased expression of protein:
- Fos (PMID 11298663)
- Plcb1 (PMID 12527476)

1-(3-chlorophenyl)piperazine results in increased expression of mRNA:
- Plcb1 (PMID 12527476)

Interactions in context:
- [1-((4-fluorobenzoylamino)ethyl)-4-(7-methoxy-1-naphthyl)piperazine hydrochloride binds to and results in increased activity of HTR1A protein] which results in decreased susceptibility to 1-(3-chlorophenyl)piperazine (PMID 8539317)
- [8-Hydroxy-2-(di-n-propylamino)tetralin binds to and results in increased activity of HTR1A protein] which results in decreased susceptibility to 1-(3-chlorophenyl)piperazine (PMID 8539317)
